Mycinamicin III (cpd11322) in ModelSEED biochemistry

formula C36H60NO11, charge 1, mass 682.0; SMILES CC[C@H]1OC(=O)/C=C/[C@H](C)[C@@H](O[C@@H]2O[C@H](C)C[C@H]([NH+](C)C)[C@H]2O)[C@@H](C)C[C@@H](C)C(=O)/C=C/C=C/[C@@H]1CO[C@@H]1O[C@H](C)[C@@H](O)[C@@H](O)[C@H]1OC; InChIKey FPIDCOOKEJFXFI-WKUFBULYSA-O

Synonyms: [(2R,3R,4E,6E,9R,11S,12S,13S,14E)-2-ethyl-9,11,13-trimethyl-8,16-dioxo-12-{[3,4,6-trideoxy-3-(dimethylazaniumyl)-beta-D-xylo-hexopyranosyl]oxy}oxacyclohexadeca-4,6,14-trien-3-yl]methyl 6-deoxy-2-O-methyl-beta-D-allopyranoside; mycinamicin III cation; mycinamicin IX

KEGG C15681; MetaCyc CPD-13820; ChEBI 63308

Formed in:
- S-Adenosyl-L-methionine + Mycinamicin VI <=> S-Adenosyl-homocysteine + H+ + Mycinamicin III (rxn16663, EC 2.1.1.238)
- H2O [inside] + ATP [inside] + Mycinamicin III [inside] => ADP [inside] + Phosphate [inside] + H+ [inside] + Mycinamicin III [outside] (rxn18762, EC 3.6.3.44)
Consumed in:
- S-Adenosyl-L-methionine + Mycinamicin III <=> S-Adenosyl-homocysteine + H+ + Mycinamicin IV (rxn16664, EC 2.1.1.237)